MNXR126957: R07933

Reaction: AH2 (MNXM1102421) + (9Z,12Z,15Z)-octadecatrienoyl-CoA (MNXM1104785) + O2 (MNXM735438) = (6Z,9Z,12Z,15Z)-octadecatetraenoyl-CoA (MNXM1103967) + A (MNXM35) + 2 H2O (WATER)
Not balanced or not checked.
Compounds:
- AH2 (MNXM1102421; seedM:cpd11610)
- (9Z,12Z,15Z)-octadecatrienoyl-CoA (MNXM1104785; chebi:74034), C39H60N7O17P3S, charge -4, SMILES CC/C=C\C/C=C\C/C=C\CCCCCCCC(=O)SCCNC(=O)CCNC(=O)[C@H](O)C(C)(C)COP(=O)([O-])OP(=O)([O-])OC[C@H]1O[C@@H](N2C=NC3=C2N=CN=C3N)[C@H](O)[C@@H]1OP(=O)([O-])[O-]
- O2 (MNXM735438; chebi:15379), O2, charge 0, SMILES O=O
- (6Z,9Z,12Z,15Z)-octadecatetraenoyl-CoA (MNXM1103967; chebi:71489), C39H58N7O17P3S, charge -4, SMILES CC/C=C\C/C=C\C/C=C\C/C=C\CCCCC(=O)SCCNC(=O)CCNC(=O)[C@H](O)C(C)(C)COP(=O)([O-])OP(=O)([O-])OC[C@H]1O[C@@H](N2C=NC3=C2N=CN=C3N)[C@H](O)[C@@H]1OP(=O)([O-])[O-]
- A (MNXM35; chebi:13193), H4*, charge 0, SMILES [H][*]([H])([H])[H]
- H2O (WATER; mnx:WATER), H2O, charge 0, SMILES [H]O[H]
EC numbers: 1.14.19.3 (acyl-CoA 6-desaturase)

The same reaction in each source database:
- ModelSEED rxn07723 (R07933): O2 + AH2 + alpha-Linolenoyl-CoA = 2 H2O + A + Stearidonoyl-CoA
